a fatty acid(in) + ATP + H2O = a fatty acid(out) + ADP + phosphate + H(+)
Rhea reaction RHEA:78843

Left side:
- a fatty acid [fatty acid anion] (inside): CHEBI:28868; formula CO2R, charge -1; SMILES *C(=O)[O-]
- ATP [ATP(4−)]: CHEBI:30616; formula C10H12N5O13P3, charge -4; SMILES Nc1ncnc2c1ncn2[C@@H]1O[C@H](COP(=O)([O-])OP(=O)([O-])OP(=O)([O-])[O-])[C@@H](O)[C@H]1O
- H2O [water]: CHEBI:15377; formula H2O, charge 0; SMILES O
Right side:
- a fatty acid [fatty acid anion] (outside): CHEBI:28868; formula CO2R, charge -1; SMILES *C(=O)[O-]
- ADP [ADP(3−)]: CHEBI:456216; formula C10H12N5O10P2, charge -3; SMILES Nc1ncnc2c1ncn2[C@@H]1O[C@H](COP(=O)([O-])OP(=O)([O-])[O-])[C@@H](O)[C@H]1O
- phosphate [hydrogenphosphate]: CHEBI:43474; formula HO4P, charge -2; SMILES O=P([O-])([O-])O
- H(+) [hydron]: CHEBI:15378; formula H, charge 1; SMILES [H+]
Reaction SMILES (left to right): *C(=O)[O-].NC1=NC=NC2=C1N=CN2[C@@H]1O[C@H](COP(=O)([O-])OP(=O)([O-])OP(=O)([O-])[O-])[C@@H](O)[C@H]1O.[H]O[H]>>*C(=O)[O-].NC1=NC=NC2=C1N=CN2[C@@H]1O[C@H](COP(=O)([O-])OP(=O)([O-])[O-])[C@@H](O)[C@H]1O.O=P([O-])([O-])O.[H+]
Status: approved, transport across a membrane, chemically balanced.
Comment: Parent reaction
General form of 1 reaction(s):
- a very long-chain fatty acid(in) + ATP + H2O = a very long-chain fatty acid(out) + ADP + phosphate + H(+) (RHEA:67080)
